EC 1.5.1.33: pteridine reductase (BRENDA) (part 4 of 6)
Reaction: 5,6,7,8-tetrahydrobiopterin + 2 NADP+ = biopterin + 2 NADPH + 2 H+

IC50 (continued):
- 0.035 mM for 2-(3,4-dihydroxyphenyl)-3,6-dihydroxy-4H-1-benzopyran-4-one (pH 6.0, 30°C); Leishmania major [Di Pisa 2017]
- 0.035 mM for 6-hydroxy-2-(4-hydroxyphenyl)-2,3-dihydro-4H-1-benzopyran-4-one (pH 6.0, 30°C); Leishmania major [Di Pisa 2017]
- 0.036 mM for 2-(3,4-dihydroxyphenyl)-6-hydroxy-2,3-dihydro-4H-1-benzopyran-4-one (pH 6.0, 30°C); Leishmania major [Di Pisa 2017]
- 0.038 mM for 2-(3,4-dihydroxyphenyl)-3,6-dihydroxy-4H-1-benzopyran-4-one (pH 6.0, 30°C); Trypanosoma brucei [Di Pisa 2017]
- 0.04101 mM for 5-phenyl-7H-pyrrolo[2,3-d]pyrimidine-2,4-diamine (pH and temperature not specified in the publication); Trypanosoma brucei [Khalaf 2014]
- 0.05334 mM for 2-amino-5-phenyl-3,7-dihydro-4H-pyrrolo[2,3-d]pyrimidin-4-one (pH and temperature not specified in the publication); Trypanosoma brucei [Khalaf 2014]
- 0.057 mM for 6-hydroxy-2-(3-hydroxyphenyl)-2,3-dihydro-4H-1-benzopyran-4-one (pH 6.0, 30°C); Leishmania major [Di Pisa 2017]
- 0.0624 mM for 2,4-diamino-6-bromo-7H-pyrrolo[2,3-d]pyrimidine-5-carbonitrile (pH and temperature not specified in the publication); Trypanosoma brucei [Khalaf 2014]
- 0.07252 mM for 2,4-diamino-6-[(E)-2-phenylethenyl]-7H-pyrrolo[2,3-d]-pyrimidine-5-carbonitrile (pH and temperature not specified in the publication); Trypanosoma brucei [Khalaf 2014]
- 0.08006 mM for 4-(thiomorpholin-4-yl)-7H-pyrrolo[2,3-d]pyrimidin-2-amine (pH and temperature not specified in the publication); Trypanosoma brucei [Khalaf 2014]
- 0.082 mM for 2-(3,4-dihydroxyphenyl)-6-hydroxy-2,3-dihydro-4H-1-benzopyran-4-one (pH 6.0, 30°C); Trypanosoma brucei [Di Pisa 2017]
- 0.09352 mM for 5-(2-phenylethyl)-7H-pyrrolo[2,3-d]pyrimidine-2,4-diamine (pH and temperature not specified in the publication); Trypanosoma brucei [Khalaf 2014]
- 0.1 mM for 2-amino-6-[4-(methanesulfonyl)phenyl]-5-phenyl-3,7-dihydro-4H-pyrrolo[2,3-d]pyrimidin-4-one (above, pH and temperature not specified in the publication); Trypanosoma brucei [Khalaf 2014]
- 0.125 mM for 2-amino-5-(4-methylphenyl)-3,7-dihydro-4H-pyrrolo[2,3-d]pyrimidin-4-one (pH and temperature not specified in the publication); Trypanosoma brucei [Khalaf 2014]
- 0.133 mM for 6-hydroxy-2-(4-hydroxyphenyl)-2,3-dihydro-4H-1-benzopyran-4-one (pH 6.0, 30°C); Trypanosoma brucei [Di Pisa 2017]
- 0.139 mM for 2-amino-6-bromo-4-(1-pyrrolidinyl)-7H-pyrrolo[2,3-d]-pyrimidine-5-carbonitrile (pH and temperature not specified in the publication); Trypanosoma brucei [Khalaf 2014]
- 0.17 mM for 2,4-diamino-6-[(Z)-2-phenylethenyl]-7H-pyrrolo[2,3-d]pyrimidine-5-carbonitrile (pH and temperature not specified in the publication); Trypanosoma brucei [Khalaf 2014]
- 0.17 mM for 5-(4-methylphenyl)-7H-pyrrolo[2,3-d]pyrimidine-2,4-diamine (pH and temperature not specified in the publication); Trypanosoma brucei [Khalaf 2014]
- 0.34 mM for 2-amino-4-(1-pyrrolidinyl)-7H-pyrrolo[2,3-d]pyrimidine-5-carbonitrile (pH and temperature not specified in the publication); Trypanosoma brucei [Khalaf 2014]
- 101 mM for (4-fluoro-phenyl)-6-methyl-2-thioxo-1,2,3,4-tetrahydro-pyrimidine-5-carboxylic acid ethyl ester (promastigote); Leishmania donovani [Kumar 2008]
- 12.1 mM for sodium antimony gluconate (amastigote); Leishmania donovani [Kumar 2008]
- 18.3 mM for 2,6-dimethyl [3-O-benzyl-1,2-O isopropylidene-beta-L-threo-pentofuronose-4-yl]-1-phenyl-1,4-dihydro pyridine-3,5-dicarboxylic acid diethyl ether (amastigote); Leishmania donovani [Kumar 2008]
- 2.44 mM for 2,4-diamino-7H-pyrrolo[2,3-d]pyrimidine-5-carbonitrile (pH and temperature not specified in the publication); Trypanosoma brucei [Khalaf 2014]
- 23.1 mM for (4-fluoro-phenyl)-6-methyl-2-thioxo-1,2,3,4-tetrahydro-pyrimidine-5-carboxylic acid ethyl ester (amastigote); Leishmania donovani [Kumar 2008]
- 7.62 mM for 2-amino-5-(2-phenylethyl)-3,7-dihydro-4H-pyrrolo[2,3-d]pyrimidin-4-one (pH and temperature not specified in the publication); Trypanosoma brucei [Khalaf 2014]
- 90.8 mM for 2,6-dimethyl [3-O-benzyl-1,2-O isopropylidene-beta-L-threo-pentofuronose-4-yl]-1-phenyl-1,4-dihydro pyridine-3,5-dicarboxylic acid diethyl ether (promastigote); Leishmania donovani [Kumar 2008]

KM:
- kinetics, thermal shift assay; Leishmania major [Leite 2017]
- steady-state kinetic analysis; Trypanosoma brucei brucei [Landi 2020]
- 0.0000294 mM for dihydrobiopterin (in 50 mM HEPES buffer, pH 7.4, at 25°C); Trypanosoma brucei [Ong 2011]
- 0.001 mM for folate; Leishmania major [Luba 1998]
- 0.0014 mM for NADPH (with folate as cosubstrate); Leishmania major [Luba 1998]
- 0.0016 mM for folate (recombinant enzyme, pH 4.7); Leishmania major [Nare 1997a]
- 0.0019 mM for folate; Leishmania tarentolae [Nare 1997a]
- 0.0019 mM for folate (recombinant enzyme, pH 6.0); Leishmania major [Nare 1997a]
- 0.0024 mM for folate (NADPH, with folate as cosubstrate, native enzyme, pH 6.0); Leishmania major [Nare 1997a]
- 0.0024 mM for folate (native enzyme, pH 6.0); Leishmania major [Nare 1997a]
- 0.0026 mM for folate (recombinant enzyme, pH 6.0); Leishmania major [Nare 1997a]
- 0.0032 mM for biopterin (mutant enzyme Y175F); Leishmania tarentolae [Leblanc 1998]
- 0.0032 mM for dihydrobiopterin (in 50 mM HEPES buffer, pH 7.4, at 25°C); Leishmania major [Ong 2011]
- 0.0034 mM for dihydrofolate (recombinant enzyme, pH 6.0); Leishmania major [Nare 1997a]
- 0.0035 mM for biopterin (wild type enzyme); Leishmania tarentolae [Leblanc 1998]
- 0.00351 mM for biopterin; Leishmania tarentolae [Wang 1997]
- 0.0036 mM for quinonoid dihydrobiopterin (in 50 mM HEPES buffer, pH 7.4, at 25°C); Trypanosoma brucei [Ong 2011]
- 0.0054 mM for dihydrobiopterin (dihydrofolate, recombinant enzyme, pH 7.0); Leishmania major [Nare 1997a]
- 0.0054 mM for dihydrobiopterin (recombinant enzyme, pH 7.0); Leishmania major [Nare 1997a]
- 0.0056 mM for dihydrobiopterin (recombinant enzyme, pH 6.0); Leishmania major [Nare 1997a]
- 0.0061 mM for dihydrofolate (recombinant enzyme, pH 4.7); Leishmania major [Nare 1997a]
- 0.0067 mM for dihydrofolate (recombinant enzyme, pH 6.0); Leishmania tarentolae [Nare 1997a]
- 0.0076 mM for dihydrobiopterin (recombinant enzyme, pH 4.7); Leishmania major [Nare 1997a]
- 0.0085 mM for folate (dihydrobiopterin, recombinant enzyme, pH 4.7); Leishmania tarentolae [Nare 1997a]
- 0.0085 mM for folate (recombinant enzyme, pH 7.0); Leishmania major [Nare 1997a]
- 0.00935 mM for NADPH (with dihydrobiopterin as cosubstrate, recombinant enzyme, pH 4.7); Leishmania tarentolae [Nare 1997a]
- 0.0101 mM for biopterin (native enzyme, pH 4.7); Leishmania major [Nare 1997a]
- 0.0103 mM for quinonoid dihydrobiopterin (in 50 mM HEPES buffer, pH 7.4, at 25°C); Leishmania major [Ong 2011]
- 0.0109 mM for biopterin (recombinant enzyme, pH 4.7); Leishmania tarentolae [Nare 1997a]
- 0.0109 mM for dihydrobiopterin (pH 3.7); Trypanosoma brucei [Dawson 2006]
- 0.0116 mM for biopterin (native enzyme, pH 4.7); Leishmania major [Nare 1997a]
- 0.012 mM for NADPH (NADPH); Leishmania major [Nare 1997b]
- 0.012 mM for NADPH (with dihydrofolate as cosubstrate, recombinant enzyme, pH 6.0); Leishmania tarentolae [Nare 1997a]
- 0.0122 mM for biopterin (NADPH, with folate as cosubstrate, recombinant enzyme, pH 6.0); Leishmania major [Nare 1997a]
- 0.0122 mM for biopterin (recombinant enzyme, pH 4.7); Leishmania major [Nare 1997a]
- 0.0123 mM for NADPH (with biopterin as cosubstrate, recombinant enzyme, pH 4.7); Leishmania tarentolae [Nare 1997a]
- 0.0132 mM for NADPH (with biopterin as cosubstrate, recombinant enzyme, pH 4.7); Leishmania major [Nare 1997a]
- 0.0142 mM for NADPH (with dihydrofolate as cosubstrate, recombinant enzyme, pH 6.0); Leishmania major [Nare 1997a]
- 0.0145 mM for NADPH (with dihydrobiopterin as cosubstrate, recombinant enzyme, pH 4.7); Leishmania major [Nare 1997a]
- 0.0146 mM for NADPH (with folate as cosubstrate, recombinant enzyme, pH 6.0); Leishmania tarentolae [Nare 1997a]
- 0.0166 mM for quinonoid 6,7-dimethyl-7,8-dihydropterin (in 50 mM HEPES buffer, pH 7.4, at 25°C); Trypanosoma brucei [Ong 2011]
- 0.0169 mM for NADPH; Leishmania tarentolae [Wang 1997]
- 0.0171 mM for dihydrobiopterin (pH 5.0, 25°C, recombinant enzyme); Trypanosoma brucei brucei [Landi 2020]
- 0.0198 mM for biopterin (recombinant enzyme, pH 6.0); Leishmania major [Nare 1997a]
- 0.021 mM for quinonoid 6,7-dimethyl-7,8-dihydropterin (in 50 mM HEPES buffer, pH 7.4, at 25°C); Leishmania major [Ong 2011]
- 0.033 mM for dihydrobiopterin; Leishmania tarentolae [Wang 1997]
- 0.0347 mM for 7,8-dihydrobiopterin (recombinant wild-type enzyme, pH 6.0, 25°C); Agrobacterium fabrum [Labine 2020]
- 0.0399 mM for biopterin (recombinant enzyme, pH 7.0); Leishmania major [Nare 1997a]
- 0.0713 mM for 7,8-dihydromonapterin (recombinant wild-type enzyme, pH 6.0, 25°C); Agrobacterium fabrum [Labine 2020]
- 0.085 mM for folate; Leishmania tarentolae [Wang 1997]
- 0.0951 mM for 7,8-dihydroneopterin (recombinant wild-type enzyme, pH 6.0, 25°C); Agrobacterium fabrum [Labine 2020]
- 0.1694 mM for 7,8-dihydromonapterin (recombinant mutant R24A, pH 6.0, 25°C); Agrobacterium fabrum [Labine 2020]
- 0.2127 mM for 7,8-dihydromonapterin (recombinant mutant Y163F, pH 6.0, 25°C); Agrobacterium fabrum [Labine 2020]
- 0.3332 mM for 7,8-dihydromonapterin (recombinant mutant Y161F/Y163F, pH 6.0, 25°C); Agrobacterium fabrum [Labine 2020]
- 0.505 mM for 7,8-dihydromonapterin (recombinant mutant Y161A, pH 6.0, 25°C); Agrobacterium fabrum [Labine 2020]

kcat:
- 0.05 s-1 for dihydrobiopterin (in 50 mM HEPES buffer, pH 7.4, at 25°C); Trypanosoma brucei [Ong 2011]
- 0.12 s-1 for dihydrobiopterin (pH 5.0, 25°C, recombinant enzyme); Trypanosoma brucei brucei [Landi 2020]
- 0.22 s-1 for biopterin (mutant enzyme Y175F); Leishmania tarentolae [Leblanc 1998]
- 0.23 s-1 for biopterin (wild type enzyme); Leishmania tarentolae [Leblanc 1998]
- 0.43 s-1 for quinonoid 6,7-dimethyl-7,8-dihydropterin (in 50 mM HEPES buffer, pH 7.4, at 25°C); Trypanosoma brucei [Ong 2011]
- 0.44 s-1 for quinonoid 6,7-dimethyl-7,8-dihydropterin (in 50 mM HEPES buffer, pH 7.4, at 25°C); Leishmania major [Ong 2011]
- 0.54 s-1 for quinonoid dihydrobiopterin (in 50 mM HEPES buffer, pH 7.4, at 25°C); Trypanosoma brucei [Ong 2011]
- 0.57 s-1 for dihydrobiopterin (in 50 mM HEPES buffer, pH 7.4, at 25°C); Leishmania major [Ong 2011]
- 0.8 s-1 for 7,8-dihydromonapterin (recombinant mutant R24A, pH 6.0, 25°C); Agrobacterium fabrum [Labine 2020]
- 1.4 s-1 for 7,8-dihydromonapterin (recombinant mutant Y161A, pH 6.0, 25°C); Agrobacterium fabrum [Labine 2020]
- 1.84 s-1 for quinonoid dihydrobiopterin (in 50 mM HEPES buffer, pH 7.4, at 25°C); Leishmania major [Ong 2011]
- 2 s-1 for 7,8-dihydromonapterin (recombinant mutant Y161F/Y163F, pH 6.0, 25°C); Agrobacterium fabrum [Labine 2020]
- 2.3 s-1 for 7,8-dihydromonapterin (recombinant wild-type enzyme, pH 6.0, 25°C); Agrobacterium fabrum [Labine 2020]
- 2.4 s-1 for 7,8-dihydroneopterin (recombinant wild-type enzyme, pH 6.0, 25°C); Agrobacterium fabrum [Labine 2020]
- 4.2 s-1 for 7,8-dihydromonapterin (recombinant mutant Y163F, pH 6.0, 25°C); Agrobacterium fabrum [Labine 2020]
- 4.7 s-1 for 7,8-dihydrobiopterin (recombinant wild-type enzyme, pH 6.0, 25°C); Agrobacterium fabrum [Labine 2020]
- 4.7 s-1 for dihydrobiopterin (pH 3.7); Trypanosoma brucei [Dawson 2006]

kcat/KM:
- 135.45 mM-1 s-1 for 7,8-dihydrobiopterin (recombinant wild-type enzyme, pH 6.0, 25°C); Agrobacterium fabrum [Labine 2020]
- 160 mM-1 s-1 for quinonoid dihydrobiopterin (in 50 mM HEPES buffer, pH 7.4, at 25°C); Trypanosoma brucei [Ong 2011]
- 170 mM-1 s-1 for dihydrobiopterin (in 50 mM HEPES buffer, pH 7.4, at 25°C); Leishmania major [Ong 2011]
- 1700 mM-1 s-1 for dihydrobiopterin (in 50 mM HEPES buffer, pH 7.4, at 25°C); Trypanosoma brucei [Ong 2011]
- 180 mM-1 s-1 for quinonoid dihydrobiopterin (in 50 mM HEPES buffer, pH 7.4, at 25°C); Leishmania major [Ong 2011]
- 19.75 mM-1 s-1 for 7,8-dihydromonapterin (recombinant mutant Y163F, pH 6.0, 25°C); Agrobacterium fabrum [Labine 2020]
- 2.77 mM-1 s-1 for 7,8-dihydromonapterin (recombinant mutant Y161A, pH 6.0, 25°C); Agrobacterium fabrum [Labine 2020]
- 21 mM-1 s-1 for quinonoid 6,7-dimethyl-7,8-dihydropterin (in 50 mM HEPES buffer, pH 7.4, at 25°C); Leishmania major [Ong 2011]
- 25.24 mM-1 s-1 for 7,8-dihydroneopterin (recombinant wild-type enzyme, pH 6.0, 25°C); Agrobacterium fabrum [Labine 2020]
- 26 mM-1 s-1 for quinonoid 6,7-dimethyl-7,8-dihydropterin (in 50 mM HEPES buffer, pH 7.4, at 25°C); Trypanosoma brucei [Ong 2011]
- 32.26 mM-1 s-1 for 7,8-dihydromonapterin (recombinant wild-type enzyme, pH 6.0, 25°C); Agrobacterium fabrum [Labine 2020]
- 4.72 mM-1 s-1 for 7,8-dihydromonapterin (recombinant mutant R24A, pH 6.0, 25°C); Agrobacterium fabrum [Labine 2020]
- 6 mM-1 s-1 for 7,8-dihydromonapterin (recombinant mutant Y161F/Y163F, pH 6.0, 25°C); Agrobacterium fabrum [Labine 2020]

Specific activity:
- 0.1 µmol/min/mg (pH 3.7, substrate dihydrofolate); Trypanosoma brucei [Dawson 2006]
- 0.1 µmol/min/mg (pH 3.7, substrate folate); Trypanosoma brucei [Dawson 2006]
- 0.28 µmol/min/mg (recombinant mutant R24G, pH 6.0, 25°C, substrate 7,8-dihydromonapterin); Agrobacterium fabrum [Labine 2020]
- 1.71 µmol/min/mg (recombinant mutant R24A, pH 6.0, 25°C, substrate 7,8-dihydromonapterin); Agrobacterium fabrum [Labine 2020]
- 2 µmol/min/mg (pH 3.7, substrate biopterin); Trypanosoma brucei [Dawson 2006]
- 2.3 µmol/min/mg (pH 3.7, substrate dihydrobiopterin); Trypanosoma brucei [Dawson 2006]
- 2.88 µmol/min/mg (recombinant mutant Y161A, pH 6.0, 25°C, substrate 7,8-dihydromonapterin); Agrobacterium fabrum [Labine 2020]
- 4.13 µmol/min/mg (recombinant mutant Y161F/Y163F, pH 6.0, 25°C, substrate 7,8-dihydromonapterin); Agrobacterium fabrum [Labine 2020]
- 4.77 µmol/min/mg (recombinant wild-type enzyme, pH 6.0, 25°C, substrate 7,8-dihydromonapterin); Agrobacterium fabrum [Labine 2020]
- 5.03 µmol/min/mg (recombinant wild-type enzyme, pH 6.0, 25°C, substrate 7,8-dihydroneopterin); Agrobacterium fabrum [Labine 2020]
- 8.84 µmol/min/mg (recombinant mutant Y163F, pH 6.0, 25°C, substrate 7,8-dihydromonapterin); Agrobacterium fabrum [Labine 2020]
- 9.83 µmol/min/mg (recombinant wild-type enzyme, pH 6.0, 25°C, substrate 7,8-dihydrobiopterin); Agrobacterium fabrum [Labine 2020]

Function:
- active site structure of TbPTR1, overview; Trypanosoma brucei brucei [Landi 2020]
- active-site structure analysis using computational docking and virtual screening techniques. Active site structure comparisons of Tb-PR (PDB ID 3JQ9) with Leishmania major pteridine reductase (Lm-PR). The size of substrate binding cleft is reduced in TbPTR1 due to differences in specific amino acids, the presence of Trp221, adjustment of the beta6-alpha6 loop. Formation of the triad is due to the presence of Cys168, C-terminal carboxyl group and His267 in TbPTR1, detailed overview; Trypanosoma brucei brucei [Shamshad 2020]
- active-site structure analysis using computational docking and virtual screening techniques. Active site structure comparisons of Trypanosoma brucei pteridine reductase Tb-PR (PDB ID 3JQ9) with Lm-PR. The size of substrate binding cleft is reduced in TbPTR1 due to differences in specific amino acids, the presence of Trp221, adjustment of the beta6-alpha6 loop. Formation of the triad is due to the presence of Cys168, C-terminal carboxyl group and His267 in TbPTR1, detailed overview; Leishmania major [Shamshad 2020]
- enzyme structure modelling, residue Y163 is involved in catalysis; Agrobacterium fabrum [Labine 2020]
- hybrid models of LaPTR1; Leishmania amazonensis [Herrera-Acevedo 2021]
- hybrid models of LbPTR1; Leishmania braziliensis [Herrera-Acevedo 2021]
- hybrid models of LpPTR1; Leishmania panamensis [Herrera-Acevedo 2021]
- isozyme TcPTR1 has no crystal structure, so for this study a structure is calculated using homology modeling with TcPTR2 as a template; Trypanosoma cruzi [Kimuda 2019]
- organization of the TbPTR1 active site, overview; Trypanosoma brucei [Khalaf 2014]
- pterin and folate substrates, along with inhibitors, interact with PTR1 complexes quite similarly, often via binding in a Pi-sandwich between the NADPH nicotinamide ring and residue Phe97. The NADPH cofactor is known to be essential in creating both the substrate binding site as well as the catalytic center. Arg14, Ser95, Phe97, Asp161, and Tyr174 are important residues that interact with the folate and pterin substrates; Trypanosoma brucei brucei [Kimuda 2019]
- the critical proton donor in the reaction is a tyrosine residue which is part of a highly conserved YX3K motif, Tyr 194 and Lys 198 in Leishmania major PTR1; Leishmania major [Labine 2020]
- the substrate-binding domain of LmPTR1 is characterized by a considerable degree of lipophilicity, especially in a part mainly made up by hydrophobic amino acids like Tyr, Phe, Leu, or Val. The NADPH/NADP+-binding part of the catalytic site, on the other hand, is characterized by more hydrophilic amino acids and more polar properties overall. Due to the close vicinity of the co-substrate and substrate binding sites, the co-substrate NADPH/NADP+ may also contribute to the properties of the substrate cavity, introducing the possibility of polar interactions with a ligand bound in the folic acid binding site; Leishmania major [Herrmann 2017]
- evolution (PTR1 is a short-chain dehydrogenase reductase family member. The trypanosomatid PTR1s are structurally very similar, sequence comparisons); Trypanosoma brucei brucei [Kimuda 2019]
- evolution (PTR2 is a short-chain dehydrogenase reductase family member. In Trypanosoma cruzi, TcPTR1 and TcPTR2 are isoforms that show very high sequence homology but also display varied enzymatic activity. TcPTR1 in comparison to TcPTR2 shows higher activity with biopterin and folate than with H2F or H2B); Trypanosoma cruzi [Kimuda 2019]
- evolution (the enzyme belong to the short-chain dehydrogenase/reductase (SDR) family of enzymes. Despite the overall low sequence identity among members of the SDR family (about 15-30%), a central catalytic YX3K motif is highly conserved, as is an N-terminal glycine motif (TGX3GXG), involved in cofactor binding and recognition. The pteridine reductases in the SDR family have an arginine in place of the glycine at position 6 in this motif (TGX3RXG)); Leishmania major, Agrobacterium fabrum [Labine 2020]
- evolution PTR1 is a NADPH-dependent enzyme belonging to the short-chain dehydrogenase/reductase (SDR) family; Trypanosoma brucei brucei [Tassone 2021]
- malfunction (Leishmania can survive without copies of either DHFR-TS or PTR1 but not without both. Leishmania is pterin auxotroph but a PTR1 knockout cell will grow well if sufficient reduced pterins are available); Leishmania infantum [Bhattacharya 2021]
- malfunction (comparisons of isogenic lines shows that ptr1-null mutants are 18fold more sensitive to H2O2 than PTR1-overproducing lines, and significant 3-5fold differences are seen with a broad panel of oxidant-inducing agents); Leishmania major [Nare 2009]
- malfunction (impossible to generate PTR1 null mutants. RNA interference results in complete knockdown of endogenous protein after 48 h, followed by cell death after 4 days. Lethal phenotype is reversed by expression of PTR1 in RNAi lines or by addition of tetrahydrobiopterin to cultures. Loss of PTR1 is associated with gross morphological changes due to a defect in cytokinesis, resulting in cells with multiple nuclei and kinetoplasts, as well as multiple detached flagella. Electron microscopy also reveal increased numbers of glycosomes, while immunofluorescence microscopy show increased and more diffuse staining for glycosomal matrix enzymes, indicative of mis-localisation to the cytosol. RNAi cell lines are markedly less virulent than wild-type parasites in mice); Trypanosoma brucei [Sienkiewicz 2010]
- malfunction (the mutant DELTApruA strain exhibits elevated biofilm formation and abundant polysaccharide production independent of surface contact. The plasmid-borne expression of wild-type PruA fully corrects this deficiency, while a plasmid-encoded PruA Y163A mutant variant expressed in the DELTApruA strain has no effect on these DELTApruA mutant phenotypes, with its phenotype appearing similar to the phenotype of the deletion strain alone); Agrobacterium fabrum [Labine 2020]
- metabolism (folates are reduced in Leishmania by the bifunctional dihydrofolate reductase thymidylate synthase (DHFR-TS) and by pteridine reductase (PTR1)); Leishmania infantum [Bhattacharya 2021]
- metabolism (key enzymes involved in trypanosome folate metabolism are dihydrofolate reductase (DHFR) and pteridine reductase (PTR1)); Trypanosoma brucei brucei, Trypanosoma cruzi [Kimuda 2019]
- metabolism traditional antifolates, such as methotrexate (MTX) inhibiting DHFR, are poorly effective towards trypanosome parasites because of the metabolic bypass provided by PTR1 also catalyzing folate reduction in addition to the conversion of biopterin to 7,8-dihydrobiopterin (DHB) and subsequently to 5,6,7,8-tetrahydrobiopterin (THB); Trypanosoma brucei brucei [Tassone 2021]
- physiological function (PTR1 is essential in the absence of an intact bifunctional dihydrofolate reductase thymidylate synthase (DHFR-TS) even in the presence of flavin-dependent bacterial TS gene ThyX or thymidine supplementation, indicating the essential role of reduced pterins or folate beyond thymidine synthesis); Leishmania infantum [Bhattacharya 2021]
- physiological function (PTR1 produces tetrahydrobiopterin (H4BPt) from dihydrobiopterin (H2BPt) or from fully oxidized biopterin (BPt) scavenged from host cells); Leishmania major [Labine 2020]
- physiological function (biofilms are complex multicellular communities that are formed by diverse bacteria. In the plant pathogen Agrobacterium tumefaciens, the transition from a free-living motile state to a nonmotile biofilm state is governed by a novel signaling pathway involving small molecules called pterins. Involvement of pterins in biofilm formation. PruA pteridine reductase is involved in the signaling pathway. The enzymatic activity of PruA is essential for the proposed pterin-dependent regulatory pathway. Wild-type Agrobacterium tumefaciens exhibits basal levels of biofilm formation in laboratory culture and forms pale orange or white colonies when grown on solid growth medium supplemented with Congo red. PruA is an important factor in controlling the motile-to-sessile transition in Agrobacterium tumefaciens); Agrobacterium fabrum [Labine 2020]
- physiological function (pteridine reductase 1 (PTR1) has the ability to catalyze the NADPH-dependent two-stage reduction of biopterins to their 7,8-dihydro and 5,6,7,8-tetrahydro forms as well as folates to their H2F and H4F forms. PTR1 is a trypanosomatid multifunctional enzyme that provides a mechanism for escape of dihydrofolate reductase (DHFR, EC 1.5.1.3) inhibition. This is because PTR1 can reduce pterins and folates. Trypanosomes require folates and pterins for survival and are unable to synthesize them de novo); Trypanosoma brucei brucei [Kimuda 2019]
- physiological function (pteridine reductase 1 (PTR1, EC 1.5.1.33) has the ability to catalyze the NADPH-dependent two-stage reduction of biopterins to their 7,8-dihydro and 5,6,7,8-tetrahydro forms as well as folates to their H2F and H4F forms. PTR1 is a trypanosomatid multifunctional enzyme that provides a mechanism for escape of dihydrofolate reductase (DHFR) inhibition. This is because PTR1 can reduce pterins and folates. Trypanosomes require folates and pterins for survival and are unable to synthesize them de novo. In Trypanosoma cruzi, TcPTR1 and TcPTR2 are isoforms that show very high sequence homology but also display varied enzymatic activity. TcPTR1 in comparison to TcPTR2 shows higher activity with biopterin and folate than with dihydrofolate or dihydrobiopterin); Trypanosoma cruzi [Kimuda 2019]
- physiological function (the enzyme has an essential and dual role in pterin metabolism); Trypanosoma brucei, Leishmania major [Ong 2011]
- physiological function (the enzyme is able to reduce both unconjugated and conjugated pterins and provides a metabolic bypass to alleviate a dihydrofolate reductase inhibition); Trypanosoma brucei, Leishmania major [Di Pisa 2017]
- physiological function (the enzyme participates in the salvage of pteridines, which are essential to maintain growth of Leishmania); Leishmania guyanensis, Leishmania amazonensis, Leishmania braziliensis, Leishmania infantum [de Souza Moreira 2016]
- physiological function (the enzyme plays a critical role in the pterin metabolic pathway that is absolutely essential for the parasite's survival in the human host); Leishmania major, Trypanosoma brucei brucei [Shamshad 2020]
- physiological function (using treatment with H2O2 as the selective pressure PTR1 is identified as a mediator of susceptibility to oxidative stress. Oxidant resistance depends upon reduced unconjugated pteridines and PTR1-derived pteridines can modulate oxidant susceptibility); Leishmania major [Nare 2009]
- physiological function in addition to folate reduction, PTR1 also catalyzes the conversion of biopterin to 7,8-dihydrobiopterin (DHB) and subsequently to 5,6,7,8-tetrahydrobiopterin (THB). Under dihydrofolate reductase (DHFR, EC 1.5.1.3) inhibition, PTR1 is upregulated providing reduced folates necessary for parasite survival; Trypanosoma brucei brucei [Tassone 2021]

Expression:
- PTR1 protein is more expressed in the Sb-resistant lines compared to their respective wild-type counterparts; Leishmania guyanensis, Leishmania amazonensis, Leishmania braziliensis, Leishmania infantum [de Souza Moreira 2016]
- under dihydrofolate reductase (DHFR, EC 1.5.1.3) inhibition, the gene is upregulated, providing reduced folates necessary for parasite survival (up-regulated); Trypanosoma brucei brucei [Tassone 2021]

Localisation:
- cytoplasm; Leishmania donovani [Kumar 2007]
- cytosol; Trypanosoma brucei, Leishmania major [Ong 2011]
- flagellum (in stationary phase promastigotes); Leishmania donovani [Kumar 2007]

References:
[Nare 1997a] Nare, B.; Hardy, L.W.; Beverley, S.M. The roles of pteridine reductase 1 and dihydrofolate reductase-thymidylate synthase in pteridine metabolism in the protozoan parasite Leishmania major (1997), J. Biol. Chem., 272, 13883-13891.
[Nare 1997b] Nare, B.; Luba, J.; Hardy, L.W.; Beverley, S. New approaches to Leishmania chemotherapy: pteridine reductase 1 (PTR1) as a target and modulator of antifolate sensitivity (1997), Parasitology, 114, 101-110.
[Leblanc 1998] Leblanc, E.; Papadopoulou, B.; Bernatchez, C.; Ouellette, M. Residues involved in co-factor and substrate binding of the short-chain dehydrogenase/reductase PTR1 producing methotrexate resistance in Leishmania (1998), Eur. J. Biochem., 251, 768-774.
[Wang 1997] Wang, J.; Leblanc, E.; Chang, C.F.; Papadopoulou, B.; Bray, T.; Witheley, J.M.; Lin, S.X.; Quellette, M. Pterin and folate reduction by the Leishmania tarentolae H locus short-chain dehydrogenase/reductase PTR1 (1997), Arch. Biochem. Biophys., 342, 197-202.
[Luba 1998] Luba, J.; Nare, B.; Liang, P.H.; Anderson, K.S.; Beverley, S.M.; Hardy, L.W. Leishmania major pteridine reductase 1 belongs to the short chain dehydrogenase family: stereochemical and kinetic evidence (1998), Biochemistry, 37, 4093-4104.
[Dawson 2006] Dawson, A.; Gibellini, F.; Sienkiewicz, N.; Tulloch, L.B.; Fyfe, P.K.; McLuskey, K.; Fairlamb, A.H.; Hunter, W.N. Structure and reactivity of Trypanosoma brucei pteridine reductase: inhibition by the archetypal antifolate methotrexate (2006), Mol. Microbiol., 61, 1457-1468.
[Kumar 2007] Kumar, P.; Sundar, S.; Singh, N. Degradation of pteridine reductase 1 (PTR1) enzyme during growth phase in the protozoan parasite Leishmania donovani (2007), Exp. Parasitol., 116, 182-189.
[Kumar 2008] Kumar, P.; Kumar, A.; Verma, S.S.; Dwivedi, N.; Singh, N.; Siddiqi, M.I.; Tripathi, R.P.; Dube, A.; Singh, N. Leishmania donovani pteridine reductase 1: biochemical properties and structure-modeling studies (2008), Exp. Parasitol., 120, 73-79.
[Nare 2009] Nare, B.; Garraway, L.A.; Vickers, T.J.; Beverley, S.M. PTR1-dependent synthesis of tetrahydrobiopterin contributes to oxidant susceptibility in the trypanosomatid protozoan parasite Leishmania major (2009), Curr. Genet., 55, 287-299.
[Sienkiewicz 2010] Sienkiewicz, N.; Ong, H.B.; Fairlamb, A.H. Trypanosoma brucei pteridine reductase 1 is essential for survival in vitro and for virulence in mice (2010), Mol. Microbiol., 77, 658-671.
[Ong 2011] Ong, H.B.; Sienkiewicz, N.; Wyllie, S.; Fairlamb, A.H. Dissecting the metabolic roles of pteridine reductase 1 in Trypanosoma brucei and Leishmania major (2011), J. Biol. Chem., 286, 10429-10438.
[Leite 2017] Leite, F.H.A.; Froes, T.Q.; da Silva, S.G.; de Souza, E.I.M.; Vital-Fujii, D.G.; Trossini, G.H.G.; Pita, S.S.D.R.; Castilho, M.S. An integrated approach towards the discovery of novel non-nucleoside Leishmania major pteridine reductase 1 inhibitors (2017), Eur. J. Med. Chem., 132, 322-332 .
[de Souza Moreira 2016] de Souza Moreira, D.; Ferreira, R.F.; Murta, S.M. Molecular characterization and functional analysis of pteridine reductase in wild-type and antimony-resistant Leishmania lines (2016), Exp. Parasitol., 160, 60-66 .
[Khalaf 2014] Khalaf, A.I.; Huggan, J.K.; Suckling, C.J.; Gibson, C.L.; Stewart, K.; Giordani, F.; Barrett, M.P.; Wong, P.E.; Barrack, K.L.; Hunter, W.N. Structure-based design and synthesis of antiparasitic pyrrolopyrimidines targeting pteridine reductase 1 (2014), J. Med. Chem., 57, 6479-6494 .
[Di Pisa 2017] Di Pisa, F.; Landi, G.; Dello Iacono, L.; Pozzi, C.; Borsari, C.; Ferrari, S.; Santucci, M.; Santarem, N.; Cordeiro-Da-Silva, A.; Moraes, C.; Alcantara, L.; Fontana, V.; Freitas-Junior, L.; Gul, S.; Kuzikov, M.; Behrens, B.; Poehner, I.; Wade, R.; Costi, Chroman-4-one derivatives targeting pteridine reductase 1 and showing anti-parasitic activity (2017), Molecules, 22, E426 .
[Landi 2020] Landi, G.; Linciano, P.; Tassone, G.; Costi, M.P.; Mangani, S.; Pozzi, C. High-resolution crystal structure of Trypanosoma brucei pteridine reductase 1 in complex with an innovative tricyclic-based inhibitor (2020), Acta Crystallogr. Sect. D, 76, 558-564 .
[Shamshad 2020] Shamshad, H.; Hafiz, A.; Althagafi, I.I.; Saeed, M.; Mirza, A.Z. Characterization of the Trypanosoma brucei pteridine reductase active-site using computational docking and virtual screening techniques (2020), Curr. Comput. aided Drug Des., 16, 583-598 .
[Labine 2020] Labine, M.; DePledge, L.; Feirer, N.; Greenwich, J.; Fuqua, C.; Allen, K. Enzymatic and mutational analysis of the PruA pteridine reductase required for pterin-dependent control of biofilm formation in Agrobacterium tumefaciens (2020), J. Bacteriol., 202, e00098-20 .
[Herrmann 2017] Herrmann, F.C.; Sivakumar, N.; Jose, J.; Costi, M.P.; Pozzi, C.; Schmidt, T.J. In silico identification and in vitro evaluation of natural inhibitors of Leishmania major pteridine reductase I (2017), Molecules, 22, 2166 .
[Kimuda 2019] Kimuda, M.P.; Laming, D.; Hoppe, H.C.; Tastan Bishop, Oe. Identification of novel potential inhibitors of pteridine reductase 1 in Trypanosoma brucei via computational structure-based approaches and in vitro inhibition assays (2019), Molecules, 24, 142 .
[Herrera-Acevedo 2021] Herrera-Acevedo, C.; Flores-Gaspar, A.; Scotti, L.; Mendonca-Junior, F.J.B.; Scotti, M.T.; Coy-Barrera, E. Identification of kaurane-type diterpenes as inhibitors of Leishmania pteridine reductase I (2021), Molecules, 26, 0000 .
[Tassone 2021] Tassone, G.; Landi, G.; Linciano, P.; Francesconi, V.; Tonelli, M.; Tagliazucchi, L.; Costi, M.P.; Mangani, S.; Pozzi, C. Evidence of pyrimethamine and cycloguanil analogues as dual inhibitors of Trypanosoma brucei pteridine reductase and dihydrofolate reductase (2021), Pharmaceuticals, 14, 636 .
[Bhattacharya 2021] Bhattacharya, A.; Leprohon, P.; Ouellette, M. Combined gene deletion of dihydrofolate reductase-thymidylate synthase and pteridine reductase in Leishmania infantum (2021), PLoS Negl. Trop. Dis., 15, e0009377 .